Candidate Homo sapiens genes, from OCR of the figure and alias matching: ACTG2, GRIN2B, GRIN3B, ACTA1, GRIN2A, GRIN1, ACTG1, ACTC1, GRIN3A, NSF, GRIN2C, ACTA2, GRIN2D, PICK1, ACTB

Caption: Based on duration and biochemical mechanisms, LTP has been classified into three distinct phases that have been termed LTP1, LTP2, and LTP3: LTP1 is a short-lasting (1 hour) early form of LTP that requires post-translational modification of synaptic proteins but is independent of protein synthesis. LTP2 is slowly decaying (1–3 hours) and dependent on protein translation but does not require gene transcription. Finally, LTP3 represents the long-lasting phase of LTP and is believed to be both translation- and transcription-dependent. PKMζ maintains late-LTP (LTP3) through upregulation of an NSF/GluR2-dependent AMPAR trafficking pathway (red pathway). PKMζ acts through NSF by releasing GluR2-containing receptors from a reserve pool held at extrasynaptic sites by PICK1 and thereby promoting their trafficking to the postsynaptic density. The VAMP/synaptobrevin dependent exocytotic pathway does not seem to be influenced by PKMζ. Interactions between PKMζ and the actin cytoskeleton remain to be clarified as well as upstream regulatory pathways (e.g., role of calcium and kinases), initiating transcription and translation of PKMζ (blue pathway).
Paper: Just in time for late-LTP. Andreas Vlachos, et al. Commun Integr Biol. 2008 Oct-Dec;1(2):190-191. PMC2686019, F1
Pathway figure: Just in time for late-LTP.
